Pathway figure: MAPK signaling pathway
Paper: Potential benefits of L. acidophilus in dyslipidemic rats. Onrapak Reamtong, et al. Sci Rep. 2021;11:6115. PMC7969609, F9
Candidate Homo sapiens genes, from OCR of the figure and alias matching: DAO, MPI, ELK1, SRF, FRK, RAF1, MIP, FLNA, TNF, TRADD, TRAF2, MYD88, FAS, MAX, MEF2C, DAXX, CD14, TAB2, ECSIT, NLK

Caption: MAPK signaling pathway. Green box: tumor necrosis factor-alpha. Pink boxes: downregulated proteins in the HFLac group.
